One subsystem of Smallbone2013 - Yeast metabolic model with modular rate law (BioModels BIOMD0000000472), a genome-scale metabolic model of Saccharomyces cerevisiae S288C: 8 reactions.
The model assigns no subsystems; reactions are grouped by the KEGG pathway of their KEGG reaction, so a group may be only a fragment of its pathway.

- (S)-malate + NAD <-> NADH + oxaloacetate in the cell. malate dehydrogenase, no gene assigned. KEGG R00342.
- ATP + D-fructose 6-phosphate <-> ADP + D-fructose 1,6-bisphosphate in the cell. phosphofructokinase, no gene assigned. KEGG R00756.
- 3-phosphoglycerate + NAD <-> 3-phospho-hydroxypyruvate + NADH in the cell. phosphoglycerate dehydrogenase, no gene assigned. KEGG R01513.
- 3-phospho-hydroxypyruvate + L-glutamate <-> 2-oxoglutarate + 3-phospho-serine in the cell. phosphoserine transaminase, no gene assigned. KEGG R04173.
- 3-phospho-serine <-> L-serine + phosphate in the cell. phosphoserine phosphatase (L-serine), no gene assigned. KEGG R00582.
- L-serine + THF <-> 5,10-methylenetetrahydrofolate + L-glycine in the cell. glycine hydroxymethyltransferase, no gene assigned. KEGG R00945.
- 3-phosphoglycerate <-> 2-phospho-D-glyceric acid in the cell. phosphoglycerate mutase, no gene assigned. KEGG R01518.
- 2-phospho-D-glyceric acid <-> phosphoenolpyruvate in the cell. enolase, no gene assigned. KEGG R00658.

Subsystem: Methane metabolism